A compound

Properties:
Formula: C16H18O8
Exact mass: 338.1002
Mol weight: 338.31

This compound is 1-Caffeoyl-4-deoxyquinic acid.
KEGG compound C10432

Cross-references:
CAS: 153444-59-8
PubChem: 12617
ChEBI: 613
KNApSAcK: C00002717
NIKKAJI: J2.773.204F
